# Zur regulon

Organism: Clavibacter michiganensis subsp. michiganensis NCPPB 382
Source: RegPrecise 3
Regulator type: Transcription factor
Regulation mode: repressor
Size: 11 genes in 5 operons
Method: comparative genomics reconstruction; positions are relative to the first gene's start codon

Regulated operons:
- znuA-znuC-znuB-zur. Site: TAGTGAGACTGGTTATCAATA at -37 (score 5.5). Genes: znuA (CMM_2941): Zinc ABC transporter, periplasmic-binding protein ZnuA; znuC (CMM_2940): Zinc ABC transporter, ATP-binding protein ZnuC; znuB (CMM_2939): Zinc ABC transporter, inner membrane permease protein ZnuB; zur (CMM_2938): Zinc homeostasis transcriptional regulator Zur, Fur family.
- znuB2-COG1520-znuA2-AAur_1965. Site: AGTTGATAAGCATTCTCATTC at -40 (score 5). Genes: znuB2 (CMM_0175): Zinc ABC transporter, inner membrane permease protein ZnuB; COG1520 (CMM_0176): WD40/YVTN repeat-like-containing domain; znuA2 (CMM_0177): Zinc ABC transporter, periplasmic-binding protein ZnuA; AAur_1965 (CMM_0178): WD40/YVTN repeat-like-containing domain.
- rpmJ2. Site: TATTGAGAACCGTTCTCGTGA at -34 (score 5.6). Genes: rpmJ2 (CMM_0025): LSU ribosomal protein L36p.
- yciC2. Site: AGATGAGAACGGTTCTCTTCT at -32 (score 4.8). Genes: yciC2 (CMM_0314): Putative metal chaperone, involved in Zn homeostasis, GTPase of COG0523 family.
- yciC2. Site: TCACGAGAACGGTTCTCAATA at -31 (score 5.6). Genes: yciC2 (CMM_0026): Putative metal chaperone, involved in Zn homeostasis, GTPase of COG0523 family.

Biological process: Zinc homeostasis
Effector: Zinc ion, (Zn2+)
Regulator family: FUR
Regulator locus tag: CMM_2938
Regulog: Zur - Micrococcineae
